Reaction: ethanol + 4-(Trifluoromethyl)umbelliferone + NADP(+) = 7-Ethoxy-4-trifluoromethylcoumarin + O2 + NADPH
Not balanced or not checked.
Compounds:
- ethanol (MNXM1108092; chebi:16236), C2H6O, charge 0, SMILES CCO
- 4-(Trifluoromethyl)umbelliferone (MNXM164283; sabiorkM:24841), C10H5F3O3, charge 0, SMILES O=C1C=C(C(F)(F)F)C2=C(C=C(O)C=C2)O1
- NADP(+) (MNXM5; chebi:58349), C21H25N7O17P3, charge -3, SMILES NC(=O)C1=CC=C[N+]([C@@H]2O[C@H](COP(=O)([O-])OP(=O)([O-])OC[C@H]3O[C@@H](N4C=NC5=C4N=CN=C5N)[C@H](OP(=O)([O-])[O-])[C@@H]3O)[C@@H](O)[C@H]2O)=C1
- 7-Ethoxy-4-trifluoromethylcoumarin (MNXM166673; sabiorkM:24848), C12H9F3O3, charge 0, SMILES CCOC1=CC2=C(C=C1)C(C(F)(F)F)=CC(=O)O2
- O2 (MNXM735438; chebi:15379), O2, charge 0, SMILES O=O
- NADPH (MNXM738702; chebi:57783), C21H26N7O17P3, charge -4, SMILES NC(=O)C1=CN([C@@H]2O[C@H](COP(=O)([O-])OP(=O)([O-])OC[C@H]3O[C@@H](N4C=NC5=C4N=CN=C5N)[C@H](OP(=O)([O-])[O-])[C@@H]3O)[C@@H](O)[C@H]2O)C=CC1

The same reaction in each source database:
- SABIO-RK: H+ + NADPH + O2 + 7-Ethoxy-4-trifluoromethylcoumarin = Ethanol + NADP+ + 4-(Trifluoromethyl)umbelliferone

Names: unspecific monooxygenase
EC numbers: 1.14.14.1 (unspecific monooxygenase)
Source identifiers: SABIO-RK 9968
MetaNetX MNXR134153
